Transcription factor: MYOG (myogenin)
Species: Homo sapiens
Database: CollecTRI
Content: signed transcription factor to target gene interactions collected from curated and text-mined resources

Activated targets (18):
- CELF1 (CUGBP Elav-like family member 1): ExTRI, GOA; PMID 17531403
- DES (desmin): ExTRI, GEREDB, Pavlidis2021, SIGNOR; PMID 25653159, 8062833, 8276797, 8382796, 9502427
- FBXO32 (F-box protein 32): GEREDB; PMID 20887891
- HJV (hemojuvelin BMP co-receptor): GEREDB; PMID 20858542
- ITGA7 (integrin subunit alpha 7): SIGNOR; PMID 8798472
- MEF2C (myocyte enhancer factor 2C): GEREDB; PMID 10617583, 12135755
- MYEF2 (myelin expression factor 2): TRRUST; PMID 1656214
- MYF6 (myogenic factor 6): ExTRI, GEREDB, SIGNOR; PMID 7739551, 7852366, 9056635, 9186058
- MYL4 (myosin light chain 4): ExTRI, NTNU curated; PMID 2311584, 7623850
- MYOD1 (myogenic differentiation 1): ExTRI, NTNU curated; PMID 12578986, 14732408, 1718977, 20026657, 20978076, 22814845, 2560751, 7852366
- MYOG (myogenin): ExTRI, SIGNOR; PMID 10861859, 11784084, 12040025, 12782625, 1324403, 15870273, 1659574, 16847330, 17194702, 17873280, 18676817, 19008232 and 12 more
- NPPA (natriuretic peptide A): ExTRI, GEREDB, NTNU curated; PMID 20384792
- SCN5A (sodium voltage-gated channel alpha subunit 5): GEREDB; PMID 10075715
- SGCA (sarcoglycan alpha): Pavlidis2021; PMID 25091331
- TPM2 (tropomyosin 2): GEREDB; PMID 11684685
- TRIM63 (tripartite motif containing 63): GEREDB; PMID 20887891
- UCP2 (uncoupling protein 2): ExTRI, GEREDB; PMID 18047787
- UCP3 (uncoupling protein 3): ExTRI, GEREDB; PMID 18047787

Repressed targets (4):
- VGLL2 (vestigial like family member 2): GEREDB; PMID 19833199
- SLC2A3 (solute carrier family 2 member 3): GEREDB; PMID 9385445
- FOS (Fos proto-oncogene, AP-1 transcription factor subunit): ExTRI, NTNU curated; PMID 7698311
- ATP2A1 (ATPase sarcoplasmic/endoplasmic reticulum Ca2+ transporting 1): ExTRI, GEREDB; PMID 9405285

Targets with no sign in the literature, counted as activated by default (43):
- ACACB (acetyl-CoA carboxylase beta): DoRothEA-A, HTRI, TRRUST; PMID 11076940
- ACHE (acetylcholinesterase (Yt blood group)): ExTRI; PMID 8816442
- ACTB (actin beta): ExTRI; PMID 8886845
- AGER (advanced glycosylation end-product specific receptor): ExTRI; PMID 22328527
- AKT2 (AKT serine/threonine kinase 2): ExTRI; PMID 11948187
- ART1 (ADP-ribosyltransferase 1): ExTRI; PMID 18939989
- AVP (arginine vasopressin): ExTRI; PMID 12040025
- BARX2 (BARX homeobox 2): ExTRI, NTNU curated; PMID 12486129
- CALM1 (calmodulin 1): ExTRI; PMID 11350961
- CAV3 (caveolin 3): ExTRI, GEREDB; PMID 10835421, 21701496
- CCND3 (cyclin D3): ExTRI; PMID 21898542
- CDH15 (cadherin 15): ExTRI; PMID 20334626
- CDKN1A (cyclin dependent kinase inhibitor 1A): GEREDB, SIGNOR; PMID 16351709, 25211658
- CHRNG (cholinergic receptor nicotinic gamma subunit): ExTRI; PMID 15378207
- CKM (creatine kinase, M-type): ExTRI; PMID 1313772, 15930130, 2163343, 23732671, 8262151, 8393137
- DACH2 (dachshund family transcription factor 2): ExTRI; PMID 17873280
- FGF8 (fibroblast growth factor 8): ExTRI; PMID 19170063
- GATA4 (GATA binding protein 4): ExTRI; PMID 20384792
- ID2 (inhibitor of DNA binding 2): ExTRI; PMID 10835421
- IGF1 (insulin like growth factor 1): ExTRI; PMID 22426358
- ISYNA1 (inositol-3-phosphate synthase 1): ExTRI; PMID 21841945
- JUN (Jun proto-oncogene, AP-1 transcription factor subunit): ExTRI; PMID 1313772
- MAP1B (microtubule associated protein 1B): ExTRI; PMID 1374396
- MAPK12 (mitogen-activated protein kinase 12): ExTRI; PMID 20026657
- MEF2A (myocyte enhancer factor 2A): ExTRI; PMID 7852366
- MEGF10 (multiple EGF like domains 10): ExTRI; PMID 25044114
- MLC1 (modulator of VRAC current 1): ExTRI; PMID 8413304
- MSTN (myostatin): ExTRI; PMID 12749855
- MUSK (muscle associated receptor tyrosine kinase): ExTRI; PMID 16361705
- MUSTN1 (musculoskeletal, embryonic nuclear protein 1): ExTRI; PMID 23506283
- MYF5 (myogenic factor 5): ExTRI; PMID 10934019
- MYL1 (myosin light chain 1): ExTRI; PMID 1341047, 23435416
- PAX7 (paired box 7): ExTRI, GEREDB; PMID 17548510, 22328527
- PIAS1 (protein inhibitor of activated STAT 1): ExTRI; PMID 16966324
- SDC1 (syndecan 1): ExTRI; PMID 9218485
- SLC22A5 (solute carrier family 22 member 5): ExTRI; PMID 19439412
- SLC25A5 (solute carrier family 25 member 5): ExTRI; PMID 9405285
- SMARCA4 (SWI/SNF related BAF chromatin remodeling complex subunit ATPase 4): ExTRI; PMID 17194702, 23609547
- SMYD1 (SET and MYND domain containing 1): ExTRI; PMID 19783823
- TCAP (titin-cap): ExTRI; PMID 21305318
- TNFRSF11A (TNF receptor superfamily member 11a): ExTRI; PMID 8393137
- TP53BP1 (tumor protein p53 binding protein 1): ExTRI; PMID 10835425, 9448005
- TRIM72 (tripartite motif containing 72): ExTRI; PMID 20399744
